Juvenile pauciarticular chronic arthritis
Organism: Homo sapiens
Source: DisGeNet, disease

Members (7):
- ANKRD55, CD247, IL2RA, IL2RB, PTPN2, PTPN22, STAT4